EC 2.4.1.74: glycosaminoglycan galactosyltransferase (BRENDA)
Reaction: UDP-alpha-D-galactose + glycosaminoglycan = UDP + D-galactosylglycosaminoglycan
Class: Transferases > Glycosyltransferases > Hexosyltransferases
Synonyms: galactosyltransferase, uridine diphosphogalactose-mucopolysaccharide, UDP Gal/polysaccharide galactosyl transferase, UDP galactose:polysaccharide galactosyl transferase, UDP-galactose polysaccharide transferase, UDP-galactosyl:asialo-mucin transferase, UDPgalactose:glycosaminoglycan D-galactosyltransferase, UDPgalactose:mucopolysaccharide galactosyltransferase, UDPgalactose:polysaccharide transferase

Protein:
- Dictyostelium discoideum, Dictyostelium mucoroides [Ikeda 1981, Sakurai 2002, Nakahara 2004]
- NC-4, haploid wild-type and its mutant Fr-17, slime mould, not mutants Fr-2 and AGG-204; Dictyostelium discoideum [Sussman 1964]
- male albino Sprague-Dawley; Rattus norvegicus [Andersson 1979]

Natural substrates and products:
- UDPgalactose + glycosaminoglycan -> UDP + D-galactosylglycosaminoglycan (involved in the biosynthesis of galactose-containing glycosaminoglycan of Dictostelium discoideum); Dictyostelium discoideum [Sussman 1964]

Substrates and products:
- UDP-galactose + glycosaminoglycan -> UDP + D-galactosylglycosaminoglycan; Dictyostelium discoideum [Nakahara 2004]
- UDPgalactose + glycosaminoglycan -> UDP + D-galactosylglycosaminoglycan (acidic mucopolysaccharide); Dictyostelium discoideum [Sussman 1964]
- UDPgalactose + glycosaminoglycan -> UDP + D-galactosylglycosaminoglycan (desialylated bovine submaxillary mucin type I, ovomucoid, ovalbumin, preferred substrate: desialylated mucin); Rattus norvegicus [Andersson 1979]
- UDPgalactose + glycosaminoglycan -> UDP + D-galactosylglycosaminoglycan (the enzyme transfers a betaGal residue to 3-linked alpha-GalNAc of galactosaminoglycan backbone to form a side chain); Dictyostelium mucoroides [Sakurai 2002]
- UDPgalactose + glycosaminoglycan the enzyme is involved in biosynthesis of prespore-specific acid mucopolysaccharide; products: UDP + D-galactosylglycosaminoglycan; Dictyostelium discoideum [Ikeda 1981]

Cofactors:
- ATP (stimulates at low UDPgalactose concentration, inhibits at high UDPgalactose concentration); Rattus norvegicus [Andersson 1979]

Metals and ions:
- K+ (14 mM, 2.5fold stimulation); Dictyostelium discoideum [Sussman 1964]
- Mn2+ (maximal activation by 5 mM MnCl2); Rattus norvegicus [Andersson 1979]

Activators (+):
- 2-mercaptoethanol (stimulation); Rattus norvegicus [Andersson 1979]
- ATP (inhibits at high UDPgalactose concentration, stimulates at low UDPgalactose concentration); Rattus norvegicus [Andersson 1979]
- Polyethyleneglycol (enhances activity); Dictyostelium discoideum [Nakahara 2004]

Inhibitors (-):
- ATP (inhibits at high UDPgalactose concentration, stimulates at low UDPgalactose concentration); Rattus norvegicus [Andersson 1979]
- ATP (reversible, possibly regulates activity in vivo); Dictyostelium discoideum [Nakahara 2004]
- CuCl2 (5-10 mM, more than 90% inhibition); Dictyostelium discoideum [Nakahara 2004]
- EDTA (inhibits probably due to complex binding to Mn2+); Rattus norvegicus [Andersson 1979]
- Lead acetate (5-10 mM, more than 90% inhibition); Dictyostelium discoideum [Nakahara 2004]
- p-chloromercuribenzoate (5-10 mM, more than 90% inhibition); Dictyostelium discoideum [Nakahara 2004]
- Triton X-100; Rattus norvegicus [Andersson 1979]

Ki:
- 2 mM for ATP; Dictyostelium discoideum [Nakahara 2004]

KM:
- 0.006 mM for UDP-galactose; Dictyostelium discoideum [Nakahara 2004]

Specific activity:
- 0.00000023 µmol/min/mg; Dictyostelium discoideum [Nakahara 2004]
- 0.0076 µmol/min/mg; Rattus norvegicus [Andersson 1979]

Localisation:
- enzyme is specifically localized in the smaller vesicles with lighter density than the prespore-specific vacuoles identifiable electron microscopically; Dictyostelium discoideum [Ikeda 1981]
- Golgi membrane; Rattus norvegicus [Andersson 1979]

Source tissue:
- fruit body (activity appears shortly before actual synthesis of galactose-containing mucopolysaccharides, it reaches a peak of activity shortly before the end of fruiting body construction and then disappears); Dictyostelium discoideum [Sussman 1964]
- liver; Rattus norvegicus [Andersson 1979]
- prespore (specifically localized in. Activity sharply changes in response to differentiation and dedifferentiation); Dictyostelium discoideum [Nakahara 2004]
- pseudoplasmodium (migrating, no activity in vegetative cells); Dictyostelium discoideum [Sussman 1964]

Molecular weight:
- 200000 Da (non-denaturing PAGE); Dictyostelium discoideum [Nakahara 2004]

pH optimum:
- 7.5; Rattus norvegicus, Dictyostelium discoideum [Andersson 1979, Nakahara 2004]

pH range:
- 6.4-8 (pH 6.4: about 50% of maximal activity, pH 8.0: about 90% of maximal activity at pH 8.0); Rattus norvegicus [Andersson 1979]

Temperature range:
- 21 °C (reaction proceeds faster at 0°C than at 21°C); Dictyostelium discoideum [Nakahara 2004]

pI:
- 7 (isoelectric focusing); Dictyostelium discoideum [Nakahara 2004]

Stability:
- rapid loss of activity is prevented by the presence of albumin or Triton-X; Dictyostelium discoideum [Nakahara 2004]

Purification:
- partial; Dictyostelium discoideum [Nakahara 2004]

Names used:
- UDP galactose:polysaccharide galactosyl transferase; Dictyostelium discoideum [Nakahara 2004]

References:
[Sussman 1964] Sussman, M.; Osborn, M.J. UDP-galactose polysaccharide transferase in the cellular slime mold, Dictyostelium discoideum: appearance and disappearance of activity during cell differentiation (1964), Proc. Natl. Acad. Sci. USA, 52, 81-87.
[Andersson 1979] Andersson, G.N.; Eriksson, L.C. Characterization of UDP-galactosyl:asialo-mucin transferase activity in the Golgi system of rat liver (1979), Biochim. Biophys. Acta, 570, 239-247.
[Ikeda 1981] Ikeda, T. Subcellular distributions of UDP-galactose:polysaccharide transferase and UDP-glucose pyrophosphorylase involved in biosynthesis of prespore-specific acid mucopolysaccharide in Dictyostelium discoideum (1981), Biochim. Biophys. Acta, 675, 69-76.
[Sakurai 2002] Sakurai, M.H.; Kiyohara, H.; Nakahara, Y.; Okamoto, K.; Yamada, H. Galactose-containing polysaccharides from Dictyostelium mucoroides as possible acceptor molecules for cell-type specific galactosyltransferase (2002), Comp. Biochem. Physiol. B, 132B, 541-549.
[Nakahara 2004] Nakahara, Y.; Okamoto, K. Unusual properties of the prespore-specific enzyme, UDP galactose:polysaccharide galactosyl transferase, of Dictyostelium discoideum (2004), J. Basic Microbiol., 44, 459-470.